One subsystem of iYL1228, a genome-scale metabolic model of Klebsiella pneumoniae subsp. pneumoniae MGH 78578: 1 reaction.

- 2-Oxoglutarate + L-Alanine <-> L-Glutamate + Pyruvate in the cytosol. L-alanine transaminase (EC 2.6.1.2), no gene assigned. Rhea 19453, 19455; KEGG R00258; MetaNetX MNXR95698.

Subsystem: Amino acid, ala